Transcription factor: Tfap2d (transcription factor AP-2, delta)
Species: Mus musculus
Database: TRRUST v2
Content: regulatory links found by sentence-based text mining and checked by hand

Activated targets (2):
- Pou4f3 (POU domain, class 4, transcription factor 3): PMID 21858141
- Bhlhe23 (basic helix-loop-helix family, member e23): PMID 21858141
